Graphical summary of signaling in NRAS‐mutant melanoma cells treated with trametinib
A genome‐wide CRISPR screen identifies FBXO42 involvement in resistance toward MEK inhibition in NRAS‐mutant melanoma. Adi Nagler, et al. Pigment Cell Melanoma Res. 2020 Mar;33(2):334-344. PMC7383499, F6

Graphical summary of signaling in NRAS‐mutant melanoma cells treated with trametinib. FBXO42 KO in NRAS‐mutant melanoma cells leads trametinib resistance. This occurs by activation of the MAPK pathway together with TAK1 signaling through p38 activation. The combination of trametinib together with the TAK1 inhibitor, takinib, inhibits cellular proliferation
